6-O-angeloylenolin
Homo sapiens, Comparative Toxicogenomics Database, MeSH C531937

6-O-angeloylenolin results in decreased expression of protein:
- BCL2, CCNA2, CCND1, CCND3, CDC25C, CDK1, CDK4, CDKN1A, CDKN1B (PMID 21192922)

6-O-angeloylenolin results in increased cleavage of protein:
- BID, CASP3, CASP7, CASP8, CASP9 (PMID 21192922)

6-O-angeloylenolin results in decreased expression of protein modified form:
- CDC25C, CDK1, RB1 (PMID 21192922)

6-O-angeloylenolin affects the localization of protein:
- AIFM1 (PMID 21192922)

6-O-angeloylenolin results in increased expression of protein:
- BAD (PMID 21192922)
